# sigI regulon

Organism: Bacillus subtilis subsp. subtilis str. 168
Source: Abasy Atlas

Activated targets (17):
- dhbE (BSU31980), 2,3-dihydroxybenzoate-AMP ligase: weak evidence
- sigI (BSU13450), RNA polymerase sigma factor SigI: weak evidence
- mreBH (BSU14470), rod-share determining protein MreBH: weak evidence
- ykuP (BSU14170), flavodoxin-2: weak evidence
- dhbB (BSU31970), isochorismatase: weak evidence
- dhbC (BSU31990), isochorismate synthase DhbC: weak evidence
- dhbA (BSU32000), 2,3-dihydro-2,3-dihydroxybenzoate dehydrogenase: weak evidence
- bcrC (BSU36530), undecaprenyl-diphosphatase BcrC: weak evidence
- lytE (BSU09420), peptidoglycan endopeptidase LytE: weak evidence
- ybdZ (BSU31959), hypothetical protein: weak evidence
- ykuO (BSU14160), hypothetical protein: weak evidence
- ykuN (BSU14150), flavodoxin: weak evidence
- gsiB (BSU04400), glucose starvation-inducible protein B: weak evidence
- ykpC (BSU14460), hypothetical protein: weak evidence
- dhbF (BSU31960), dimodular nonribosomal peptide synthase: weak evidence
- fabI (BSU11720), enoyl-ACP reductase: weak evidence
- rsgI (BSU13460), anti-sigma-I factor RsgI: weak evidence

Regulator gene: BSU13450, RNA polymerase sigma factor (heat stress responsive)
